Nociceptin
KEGG compound C16044
Also called: Orphanin FQ

[Properties]
  Formula: C79H129N27O22
  Exact mass: 1807.9805
  Mol weight: 1809.0373
  Sequence: Phe Gly Gly Phe Thr Gly Ala Arg Lys Ser Ala Arg Lys Leu Ala Asn Gln
  Type: Peptide
  Organism: Homo sapiens

[Pathways]
  Neuroactive ligand signaling (map04082)
  Opioid receptor agonists/antagonists (map07224)

[Classification]
  Bioactive peptides > Neuropeptides > Endogenous opioid peptide

[Cross-references]
  PubChem: 47205354
  ChEBI: 80266
  NIKKAJI: J764.295D
